Terpenoid biosynthesis in Populus canescens (Grey poplar) (Populus tremula x Populus alba)

Class: Secondary metabolite biosynthesis

Member: Isoprene synthase, chloroplastic, gene ISPS, UniProt Q9AR86, EC 4.2.3.27
  dimethylallyl diphosphate = isoprene + diphosphate [RHEA:13369] PMID:11506373
  Cofactors: Mg(2+), Mn(2+)
  Regulation: Competitive inhibition is mediated by geranyl diphosphate (GPP).
  Location: Plastid, chloroplast
  Evidence for the pathway: experimental (PMID:11506373)
